MNXR161465: Phospholipid: diacylglycerol acyltransferase (16:1(9Z)/14:0/16:0)

Reaction: 1,2-Diacyl-sn-glycerol(16:1(9Z)/14:0) + Phosphatidylethanolamine(22:6(4Z,7Z,10Z,13Z,16Z,19Z)/16:0) = 1-22:6(4Z,7Z,10Z,13Z,16Z,19Z)-2-lysophosphatidylethanolamine + Triacylglycerol (16:1(9Z)/14:0/16:0)
Not balanced or not checked.

The same reaction in each source database:
- BiGG PLDAGAT_HDE_MYRS_PALM_PE_15_c (Phospholipid: diacylglycerol acyltransferase (16:1(9Z)/14:0/16:0)): 1-22:6(4Z,7Z,10Z,13Z,16Z,19Z)-2-lysophosphatidylethanolamine + Triacylglycerol (16:1(9Z)/14:0/16:0) = 1,2-Diacyl-sn-glycerol(16:1(9Z)/14:0) + Phosphatidylethanolamine(22:6(4Z,7Z,10Z,13Z,16Z,19Z)/16:0)
